MNXR147576: ATP:1,2-diacylglycerol 3-phosphotransferase

Reaction: 1,2-diacyl-sn-glycerol 3-phosphate + H(+) + ADP = ATP + 1,2-Diacyl-sn-glycerol
Mass and charge balanced.
EC numbers: 2.7.1.107 (diacylglycerol kinase (ATP))

The same reaction in each source database:
- ModelSEED rxn06139 (ATP:1,2-diacylglycerol 3-phosphotransferase; Diacylglycerol kinase; R02240; diacylglycerol kinase): ATP + 1,2-Diacyl-sn-glycerol = ADP + H+ + 1,2-diacyl-sn-glycerol 3-phosphate
